# MetR regulon

Organism: Chromohalobacter salexigens DSM 3043
Source: RegPrecise 3
Regulator type: Transcription factor
Regulation mode: repressor (activator)
Size: 3 genes in 3 operons
Method: comparative genomics reconstruction; positions are relative to the first gene's start codon

Regulated operons:
Operon metR
  Sites: ATGAGTGACTTTCAG at -139 (score 3.9); ATGAACGGCACTCAT at -20 (score 4.3)
  metR (Csal_0671): Homocysteine-responsive transcriptional regulator of methionine metabolism, LysR family
Operon metE
  Site: ATGAGTGCCGTTCAT at -163 (score 4.3)
  metE (Csal_0672): 5-methyltetrahydropteroyltriglutamate--homocysteine methyltransferase (EC 2.1.1.14)
Operon metE2
  Site: ATGAACGTCATTCAT at -41 (score 4.8)
  metE2 (Csal_1563): Methionine synthase II, vitamin-B12 independent (EC 2.1.1.14)

Biological process: Methionine biosynthesis
Effector: Homocysteine
Regulator family: LysR
Regulator locus tag: Csal_0671
Regulog: MetR - Oceanospirillales/Alteromonadales
